EC 3.5.3.6: arginine deiminase (BRENDA) (part 1 of 5)
Reaction: L-arginine + H2O = L-citrulline + NH3
Class: Hydrolases > Acting on carbon-nitrogen bonds, other than peptide bonds > In linear amidines
Synonyms: More, peptidylarginine deiminase, PAD, arginine dihydrolase, citrulline iminase, L-arginine deiminase, deiminase, arginine, lymphocyte blastogenesis inhibitory factor, ADI, Streptococcal acid glycoprotein, PAD2, PaADI, LADI, arginine deiminase, arginine-degrading enzyme, ArcA, PpADI, arcA-1, arcA-2
MetaCyc pathways: L-arginine degradation V (arginine deiminase pathway); L-arginine degradation XIII (reductive Stickland reaction); L-arginine degradation XIV (oxidative Stickland reaction); protein citrullination
BRENDA pathways: arginine metabolism
KEGG pathways: Biosynthesis of secondary metabolites

Protein in Pseudomonas aeruginosa: studied in [Oudjama 2002, Lu 2004, Galkin 2004, Lu 2005, Ni 2008, Louw 2007]; arcA (P13981) [Lu 2006, Galkin 2005, Li 2008a, Li 2008b]
Reaction and mechanism in Pseudomonas aeruginosa: L-arginine + H2O = L-citrulline + NH3 (mechanism, nucleophilic catalysis) [Lu 2004]; L-arginine + H2O = L-citrulline + NH3 (catalytic mechanism, substrate binding mode) [Galkin 2004]; L-arginine + H2O = L-citrulline + NH3 (residues Cys406, His278, and Asp166 and the contribution from the neighboring Asp280 are important in catalysis of the formation and hydrolysis of the Cys406-alkyluronium intermediate, structure and kinetic analysis) [Lu 2006]; L-arginine + H2O = L-citrulline + NH3 (Cys406, His278, Asp280, and Asp166 residues form the catalytic motif, function of Cys406 in nucleophilic catalysis, detailed reaction mechanism and enzyme-intermediate structures, substrate-induced fit in ADI catalysis, overview) [Galkin 2005]; L-arginine + H2O = L-citrulline + NH3 (the catalytic triad is formed by Cys406, His278, and Glu224, active site and substrate binding structure, reaction mechanism with Cys406 being the key residue for the nucleophilic attack, and His278 as general base in the proton transfer chain) [Ni 2008]; L-arginine + H2O = L-citrulline + NH3 (the chemical mechanism for ADI catalysis involves initial formation and subsequent hydrolysis of a Cys-alkylthiouronium ion intermediate) [Li 2008a]; L-arginine + H2O = L-citrulline + NH3 (chemical mechanism for ADI catalysis involves initial formation and subsequent hydrolysis of a Cys-alkylthiouronium ion intermediate, PaADI employs an active site Cys in nucleophilic catalysis) [Li 2008a]
Natural substrates and products in Pseudomonas aeruginosa: L-arginine + H2O -> L-citrulline + NH3 (ADI catalyzes the first step of the energy-producing arginine degradation pathway found in certain microorganisms, which ultimately leads to ornithine, carbamate, and ATP, overview) [Lu 2006]; L-arginine + H2O -> L-citrulline + NH3 [Lu 2005, Li 2008a, Louw 2007]; L-arginine + H2O => L-citrulline + NH3 [Galkin 2005]; L-arginine + H2O -> L-citrulline + NH3 (first step of the arginine deiminase pathway, overview) [Ni 2008]
Substrates and products in Pseudomonas aeruginosa: L-arginine + H2O -> L-citrulline + NH3 [Lu 2004, Ni 2008]; L-Arg + H2O -> L-citrulline + NH3 [Lu 2006]; L-arginine + H2O -> L-citrulline + NH3 (specific for) [Lu 2006]; no activity with agmatine [Lu 2006]; Nomega-amino-Arg + H2O -> L-citrulline + hydrazine [Lu 2006]; Nomega-amino-L-arginine + H2O -> L-citrulline + hydrazine [Lu 2006]; Nomega-methyl-Arg + H2O -> L-citrulline + methylamine [Lu 2006]; Nomega-methyl-L-arginine + H2O -> L-citrulline + methylamine [Lu 2006]; L-Arg + H2O -> citrulline + NH3 [Lu 2005, Li 2008b]; L-arginine + H2O -> L-citrulline + NH3 (via enzyme Cys-bound S-alkyl-thiouronium intermediate, residues Asp166 and Asp280 are involved, overview) [Lu 2005]; L-canavanine + H2O -> O-ureidohomoserine + NH3 (via enzyme Cys-bound S-alkyl-thiouronium intermediate, residues Asp166 and Asp280 are involved, overview; product: product identification by mass spectrometry) [Lu 2005]; L-arginine + H2O => L-citrulline + NH3 (via enzyme Cys-bound S-alkyl-thiouronium intermediate, substrate binding and enzyme-intermediate structure of wild-type and mutant enzymes, modeling, overview) [Galkin 2005]; structural basis for substrate specificity, overview [Galkin 2005]; L-canavanine + H2O -> O-ureido-L-homoserine + NH3 (two competing pathways, slow substrate inhibition or irreversible inhibition, branch at the Cys-alkylthiouronium ion intermediate: one pathway leads to direct formation of O-ureido-L-homoserine via a reactive thiouronium intermediate. The other pathway leads to an inactive form of the enzyme, a Cys-alkylisothiourea adduct, mechanism and structure, overview) [Li 2008a]; L-canavanine + H2O -> O-ureido-L-homoserine + NH3 (slow substrate, reaction via Cys-alkylthiouronium ion intermediate, two competing pathways follow that branch at the Cys-alkylthiouronium ion intermediate, overview) [Li 2008a]
Metals and ions in Pseudomonas aeruginosa: KCl (increases the activity 6fold at 60 mM) [Lu 2006]; MgCl2 (increases the activity 8fold at 20 mM) [Lu 2006]; Mg2+ [Lu 2005, Li 2008a]
Inhibitors (-) in Pseudomonas aeruginosa: L-canavanine (a time-controlled, competitive, mechanism-based inhibitor, the close structural similarity between L-arginine and L-canavanine suggests that an analogous pathway is responsible for the inactivation-reactivation cycle; slow substrate inhibitor that functions by covalent modification of the active-site Cys406 residue in the form of a thiouranoim salt) [Lu 2005]; L-canavanine (competitive; two competing pathways, slow substrate inhibition or irreversible inhibition, branch at the Cys-alkylthiouronium ion intermediate: one pathway leads to direct formation of O-ureido-L-homoserine via a reactive thiouronium intermediate. The other pathway leads to an inactive form of the enzyme, a Cys-alkylisothiourea adduct, mechanism and structure, overview) [Li 2008a]; beta-amyloid peptide(1-28) (not-containing arginine) [Louw 2007]; beta-amyloid peptide(1-42) (containing arginine) [Louw 2007]; beta-amyloid peptide(22-35) (not-containing arginine) [Louw 2007]
Ki in Pseudomonas aeruginosa: 1.7 mM for L-canavanine [Lu 2005]; 1.7 mM for L-canavanine (pH 5.6, 25°C) [Li 2008a]
KM in Pseudomonas aeruginosa: 0.14 mM for L-arginine (pH 5.6, 25°C) [Lu 2004, Li 2008a]; steady-state kinetics [Lu 2006]; 0.14 mM for L-arginine (pH 5.6, 25°C, wild-type enzyme) [Lu 2006]; 0.14 mM for L-Arg (pH 5.6, 25°C, wild-type enzyme) [Lu 2006]; 1.1 mM for L-Arg (pH 5.6, 25°C, mutant enzyme E224A) [Lu 2006]; 1.1 mM for L-arginine (pH 5.6, 25°C, mutant E224A) [Lu 2006]; 2.6 mM for L-Arg (pH 5.6, 25°C, mutant enzyme R243A) [Lu 2006]; 2.6 mM for L-arginine (pH 5.6, 25°C, mutant R243A) [Lu 2006]; 2.7 mM for L-Arg (pH 5.6, 25°C, mutant enzyme N160A) [Lu 2006]; 2.7 mM for L-arginine (pH 5.6, 25°C, mutant N160A) [Lu 2006]; 4.2 mM for L-Arg (pH 5.6, 25°C, mutant enzyme E224D) [Lu 2006]; 4.2 mM for L-arginine (pH 5.6, 25°C, mutant E224D) [Lu 2006]; 4.8 mM for L-Arg (pH 5.6, 25°C, mutant enzyme R185L) [Lu 2006]; 4.8 mM for L-arginine (pH 5.6, 25°C, mutant R185L) [Lu 2006]; 6.9 mM for L-Arg (pH 5.6, 25°C, mutant enzyme R243K) [Lu 2006]; 6.9 mM for L-arginine (pH 5.6, 25°C, mutant R243K) [Lu 2006]; 8.7 mM for L-Arg (pH 5.6, 25°C, mutant enzyme R401A) [Lu 2006]; 8.7 mM for L-arginine (pH 5.6, 25°C, mutant R401A) [Lu 2006]; 15 mM for L-Arg (pH 5.6, 25°C, mutant enzyme R185A) [Lu 2006]; 15 mM for L-arginine (pH 5.6, 25°C, mutant R185A) [Lu 2006]; 21 mM for Nomega-methyl-Arg (pH 5.6, 25°C, wild-type enzyme) [Lu 2006]; 21 mM for Nomega-methyl-L-arginine (pH 5.6, 25°C, wild-type enzyme) [Lu 2006]; 38 mM for L-Arg (pH 5.6, 25°C, mutant enzyme R243L) [Lu 2006]; 38 mM for L-arginine (pH 5.6, 25°C, mutant R243L) [Lu 2006]; 50 mM for Nomega-amino-L-arginine (pH 5.6, 25°C, wild-type enzyme) [Lu 2006]; 50 mM for Nomega-amino-Arg (pH 5.6, 25°C, wild-type enzyme) [Lu 2006]; kinetics of wild-type and mutant enzymes through molecular dynamics and density functional studies [Ni 2008]; 0.7 mM for L-canavanine (pH 5.6, 25°C) [Li 2008a]; 0.14 mM for L-Arg (at pH 5.6 and 25°C) [Li 2008b]
kcat in Pseudomonas aeruginosa: 0.00036 s-1 for L-Arg (pH 5.6, 25°C, mutant enzyme R401L) [Lu 2006]; 0.00089 s-1 for L-Arg (pH 5.6, 25°C, mutant enzyme R243A) [Lu 2006]; 0.002 s-1 for L-Arg (pH 5.6, 25°C, mutant enzyme R243K) [Lu 2006]; 0.0021 s-1 for L-Arg (pH 5.6, 25°C, mutant enzyme E224A) [Lu 2006]; 0.0037 s-1 for L-Arg (pH 5.6, 25°C, mutant enzyme E224D) [Lu 2006]; 0.0072 s-1 for L-Arg (pH 5.6, 25°C, mutant enzyme R401A) [Lu 2006]; 0.0084 s-1 for L-Arg (pH 5.6, 25°C, mutant enzyme R185L) [Lu 2006]; 0.009 s-1 for L-Arg (pH 5.6, 25°C, mutant enzyme R243L) [Lu 2006]; 0.01 s-1 for Nomega-methyl-Arg (pH 5.6, 25°C, wild-type enzyme) [Lu 2006]; 0.021 s-1 for L-Arg (pH 5.6, 25°C, mutant enzyme N160A) [Lu 2006]; 0.089 s-1 for L-Arg (pH 5.6, 25°C, mutant enzyme R185A) [Lu 2006]; 0.2 s-1 for L-arginine (pH 5.6, 25°C, mutant R243L) [Lu 2006]; 0.3 s-1 for L-arginine (pH 5.6, 25°C, mutant R243A) [Lu 2006]; 0.3 s-1 for L-arginine (pH 5.6, 25°C, mutant R243K) [Lu 2006]; 0.8 s-1 for L-arginine (pH 5.6, 25°C, mutant R401A) [Lu 2006]; 0.9 s-1 for L-arginine (pH 5.6, 25°C, mutant E224D) [Lu 2006]; 1 s-1 for Nomega-methyl-L-arginine (pH 5.6, 25°C, wild-type enzyme) [Lu 2006]; 1.8 s-1 for L-arginine (pH 5.6, 25°C, mutant R185L) [Lu 2006]; 1.9 s-1 for L-arginine (pH 5.6, 25°C, mutant E224A) [Lu 2006]; 5.9 s-1 for L-arginine (pH 5.6, 25°C, mutant R185A) [Lu 2006]; 6.3 s-1 for L-arginine (pH 5.6, 25°C, wild-type enzyme) [Lu 2006]; 6.3 s-1 for L-Arg (pH 5.6, 25°C, wild-type enzyme) [Lu 2006]; 7 s-1 for Nomega-amino-L-arginine (pH 5.6, 25°C, wild-type enzyme) [Lu 2006]; 7 s-1 for Nomega-amino-Arg (pH 5.6, 25°C, wild-type enzyme) [Lu 2006]; 8 s-1 for L-arginine (pH 5.6, 25°C, mutant N160A) [Lu 2006]; 0.62 s-1 for L-canavanine (pH 5.6, 25°C) [Li 2008a]; 6.3 s-1 for L-arginine (pH 5.6, 25°C) [Li 2008a]; 6.3 s-1 for L-Arg (at pH 5.6 and 25°C) [Li 2008b]
Variants in Pseudomonas aeruginosa: C406A (no enzymic activity) [Lu 2004]; C406S (no enzymic activity) [Lu 2004]; C406A (inactive mutant enzyme) [Lu 2006]; C406A (site-directed mutagenesis, inactive mutant) [Lu 2006]; C406S (inactive mutant enzyme) [Lu 2006]; C406S (site-directed mutagenesis, inactive mutant) [Lu 2006]; D166A (inactive mutant enzyme) [Lu 2006]; D166A (site-directed mutagenesis, inactive mutant) [Lu 2006]; D280A (inactive mutant enzyme) [Lu 2006]; D280A (site-directed mutagenesis, inactive mutant) [Lu 2006]; E224A (kcat/Km is 23684fold higher than the wild-type value) [Lu 2006]; E224A (site-directed mutagenesis, the mutant shows reduced activity compared to the wild-type enzyme) [Lu 2006]; E224D (kcat/Km is 50000fold higher than the wild-type value) [Lu 2006]; E224D (site-directed mutagenesis, the mutant shows reduced activity compared to the wild-type enzyme) [Lu 2006]; H278A (inactive mutant enzyme) [Lu 2006]; H278A (site-directed mutagenesis, inactive mutant) [Lu 2006]; H278N (inactive mutant enzyme) [Lu 2006]; H278N (site-directed mutagenesis, inactive mutant) [Lu 2006]; H278V (inactive mutant enzyme) [Lu 2006]; H278V (site-directed mutagenesis, inactive mutant) [Lu 2006]; N160A (kcat/Km is 5625fold higher than the wild-type value) [Lu 2006]; N160A (site-directed mutagenesis, the mutant shows reduced activity compared to the wild-type enzyme) [Lu 2006]; R185A (kcat/Km is 7627fold higher than the wild-type value) [Lu 2006]; R185A (site-directed mutagenesis, the mutant shows reduced activity compared to the wild-type enzyme) [Lu 2006]; R185K (site-directed mutagenesis, unstable mutant enzyme that precipitates) [Lu 2006]; R185L (kcat/Km is 25000fold higher than the wild-type value) [Lu 2006]; R185L (site-directed mutagenesis, the mutant shows reduced activity compared to the wild-type enzyme) [Lu 2006]; R243A (kcat/Km is 150000fold higher than the wild-type value) [Lu 2006]; R243A (site-directed mutagenesis, the mutant shows reduced activity compared to the wild-type enzyme) [Lu 2006]; R243K (kcat/Km is 150000fold higher than the wild-type value) [Lu 2006]; R243K (site-directed mutagenesis, the mutant shows reduced activity compared to the wild-type enzyme) [Lu 2006]; R243L (kcat/Km is 225000fold higher than the wild-type value) [Lu 2006]; R243L (site-directed mutagenesis, the mutant shows reduced activity compared to the wild-type enzyme) [Lu 2006]; R401A (kcat/Km is 56250fold higher than the wild-type value) [Lu 2006]; R401A (site-directed mutagenesis, the mutant shows reduced activity compared to the wild-type enzyme) [Lu 2006]
Variants in Pseudomonas aeruginosa: R401L (site-directed mutagenesis, the mutant shows reduced activity compared to the wild-type enzyme) [Lu 2006]; C406A (site-directed mutagenesis, the catalytic residue mutant, substrate binding structure, overview) [Galkin 2005]; D166A (site-directed mutagenesis, the catalytic residue mutant, substrate binding structure, overview) [Galkin 2005]; D280A (site-directed mutagenesis, the catalytic residue mutant, substrate binding structure, overview) [Galkin 2005]; H278A (site-directed mutagenesis, the catalytic residue mutant, substrate binding structure, overview) [Galkin 2005]; replacement of substrate binding residues leads to highly reduced activity of the mutant enzymes [Ni 2008]
Subunits in Pseudomonas aeruginosa: tetramer (x * 46000, SDS-PAGE, crystallization data) [Oudjama 2002]; ADI C406A-L-arginine structure, overview [Lu 2006]; tetramer (alphabetagammadelta heterotetramer, a 5fold betabetaalphabeta subunit in symmetrical barrel arrangement and an additional alpha-helix inserted between two betabetaalphabeta subunits) [Ni 2008]; structure of the ADI-L-arginine complex, overview [Li 2008a]
Molecular weight in Pseudomonas aeruginosa: 46000 Da (x * 46000, SDS-PAGE, crystallization data) [Oudjama 2002]; 184000 Da [Ni 2008]
pH optimum in Pseudomonas aeruginosa: 5.6 (assay at) [Lu 2006, Lu 2005, Li 2008a]; 5.6 [Ni 2008, Li 2008a, Li 2008b]; 7.2 (assay at) [Louw 2007]
pH range in Pseudomonas aeruginosa: 5-8.6 (pH profiles of wild-type and mutant enzymes) [Lu 2006]
Temperature optimum in Pseudomonas aeruginosa: 25 °C (assay at) [Lu 2006, Lu 2005, Li 2008a]
Temperature range in Pseudomonas aeruginosa: no activity at 45°C [Lu 2006]
Crystal structure in Pseudomonas aeruginosa: catalytically important residues are C406 and H278 [Galkin 2004]; mutants C406A, H287A, D280A, and D166A in complex with L-arginine, protein solutions containing 20 mM arginine are mixed with an equal volume of mother liquor containing 34-38% 2-methyl-2,4-pentanediol, 6.0-7.0% PEG 3350, 0.1 M Tris-HCl, pH 7.6, and 20 mM arginine, equilibration against the mother liquor reservoir, 2-8 weeks, X-ray diffraction structure determination and anaylsis at 2.3-2.9 A resolution, modeling [Galkin 2005]; crystal structure determination and analysis of purified recombinant enzyme at 2.45 A resolution, recombinant selenomethionine-labeled enzyme by sitting drop vaour diffusion method [Ni 2008]; X-ray crystallographic coordinates for the structure of the C406A ADI -L-arginine complex, overview [Li 2008a]
Cloning in Pseudomonas aeruginosa: expression in Escherichia coli [Oudjama 2002, Lu 2004, Lu 2006]; expression of wild-type and mutant enzymes in Escherichia coli strain BL21(DE3) [Lu 2006]; expression in Escherichia coli strain BL21(DE3) [Ni 2008]; expressed in Escherichia coli BL21(DE3) cells [Li 2008b]
Purification in Pseudomonas aeruginosa: recombinant protein [Oudjama 2002]; recombinant wild-type and mutant enzyme [Lu 2006]; recombinant wild-type and mutant enzymes from Escherichia coli strain Bl21(DE3) [Lu 2006]; native enzyme, and recombinant enzyme from Escherichia coli strain BL21(DE3), recombinant selenomethionine-labeled enzyme [Ni 2008]; native enzyme by protamine sulfate treatment, and gel filtration [Louw 2007]; DEAE-Sepharose column chromatography, butyl-Sepharose column chromatography, and ammonium sulfate precipitation [Li 2008b]
Names used in Pseudomonas aeruginosa: ADI [Lu 2006, Lu 2005, Galkin 2005, Ni 2008, Li 2008a, Louw 2007]; ADI belongs to the guanidino group-modifying enzyme superfamily, GMSF, which conserves backbone fold and a Cys-, His-, and Asp-based catalytic core [Lu 2006]; PaADI [Lu 2006]; the enzyme belongs to the L-arginine metabolizing, guanidino-transferring enzyme superfamily [Lu 2005]; L-arginine deiminase [Li 2008b]

Protein in Homo sapiens: studied in [Ni 2008, Izzo 2007, Kim 2007a, Bowles 2008, Yu 2008, Zhuo 2011, Kelly 2012]; PADI2 (Q9Y2J8) [Slade 2015, Subramanian 2015]
Natural substrates and products in Homo sapiens: L-arginine + H2O -> L-citrulline + NH3 (first step of the arginine deiminase pathway, overview, ADI is a potential anti-angiogenic agent and is effective in the treatment of leukemia) [Ni 2008]; L-arginine + H2O -> L-citrulline + NH3 (the enzyme reduces extracellular arginine, which inhibits viral replication, ADI bound to PEG 20 000 probably reduces hepatitis C virus viral titers through nitric oxide-dependent effects) [Izzo 2007]; L-arginine + H2O -> L-citrulline + NH3 [Kim 2007a]; anti-tumor activity of arginine deiminase via arginine deprivation in retinoblastoma, overview [Kim 2007a]; arginine deiminase formulated with polyethyleneglycol specifically inhibits growth of cell lines lacking argininosuccinate synthetase, inducing caspase activation and induction of apoptosis [Bowles 2008]; the recombinant enzyme reduces inducible nitric oxide synthase-mediated neurotoxicity in a coculture of neurons and microglia [Yu 2008]
Substrates and products in Homo sapiens: L-arginine + H2O -> L-citrulline + NH3 [Ni 2008, Izzo 2007]; L-Arg + H2O -> citrulline + NH3 [Bowles 2008, Yu 2008]; N-alpha-benzoyl-L-arginine ethyl ester + H2O -> N-alpha-benzoyl-L-citrulline methyl ester + NH3 [Slade 2015]
Metals and ions in Homo sapiens: Ca2+ (the concentration of calcium required for in vitro activity is at least 10 times higher than cellular calcium concentrations (i.e., 0.0001-0.010 mM). Calcium binding occurs in an ordered fashion. A calcium switch (calcium binding sites 3, 4, and 5) controls the overall calcium dependence of the enzyme) [Slade 2015]
Inhibitors (-) in Homo sapiens: N-[(1S)-1-(2-tert-butyl-2H-tetrazol-5-yl)-4-[(2-fluoroethanimidoyl)amino]butyl]benzamide (preferentially inhibits protein-arginine deiminase 2 by 3fold with the highest selectivity being observed for PAD2 over PAD4. Highly selective protein-arginine deiminase 2 inhibitor relative to the other protein-arginine deiminases) [Subramanian 2015]; N-[(1S)-1-(2-tert-butyl-2H-tetrazol-5-yl)-4-[(2-fluoroethanimidoyl)amino]butyl][1,1'-biphenyl]-4-carboxamide (preferentially inhibits protein-arginine deiminase 2 by 25fold with the highest selectivity being observed for PAD2 over PAD4. Highly selective protein-arginine deiminase 2 inhibitor relative to the other protein-arginine deiminases) [Subramanian 2015]
KM in Homo sapiens: 0.1 mM for N-alpha-benzoyl-L-arginine ethyl ester (pH 7.6, 37°C, mutant enzyme F221A/F222A) [Slade 2015]; 0.12 mM for N-alpha-benzoyl-L-arginine ethyl ester (pH 7.6, 37°C, mutant enzyme D123N) [Slade 2015]; 0.14 mM for N-alpha-benzoyl-L-arginine ethyl ester (pH 7.6, 37°C, mutant enzyme D125A) [Slade 2015]; 0.16 mM for N-alpha-benzoyl-L-arginine ethyl ester (pH 7.6, 37°C, wild-type enzyme) [Slade 2015]; 0.25 mM for N-alpha-benzoyl-L-arginine ethyl ester (pH 7.6, 37°C, mutant enzyme D169A) [Slade 2015]; 0.33 mM for N-alpha-benzoyl-L-arginine ethyl ester (pH 7.6, 37°C, mutant enzyme D166A) [Slade 2015]; 0.6 mM for N-alpha-benzoyl-L-arginine ethyl ester (pH 7.6, 37°C, mutant enzyme D389A) [Slade 2015]; 2.4 mM for N-alpha-benzoyl-L-arginine ethyl ester (pH 7.6, 37°C, mutant enzyme D177A) [Slade 2015]; 3.4 mM for N-alpha-benzoyl-L-arginine ethyl ester (pH 7.6, 37°C, mutant enzyme E352A) [Slade 2015]; 4.4 mM for N-alpha-benzoyl-L-arginine ethyl ester (pH 7.6, 37°C, mutant enzyme R347) [Slade 2015]; 5 mM for N-alpha-benzoyl-L-arginine ethyl ester (pH 7.6, 37°C, mutant enzyme D370A) [Slade 2015]; 6.3 mM for N-alpha-benzoyl-L-arginine ethyl ester (pH 7.6, 37°C, mutant enzyme Q350A) [Slade 2015]; 8 mM for N-alpha-benzoyl-L-arginine ethyl ester (pH 7.6, 37°C, mutant enzyme D374A) [Slade 2015]; 13 mM for N-alpha-benzoyl-L-arginine ethyl ester (pH 7.6, 37°C, mutant enzyme E412A) [Slade 2015]; 30 mM for N-alpha-benzoyl-L-arginine ethyl ester (pH 7.6, 37°C, mutant enzyme W373A) [Slade 2015]
kcat in Homo sapiens: 0.03 s-1 for N-alpha-benzoyl-L-arginine ethyl ester (pH 7.6, 37°C, mutant enzyme Q350A) [Slade 2015]; 0.1 s-1 for N-alpha-benzoyl-L-arginine ethyl ester (pH 7.6, 37°C, mutant enzyme E412A) [Slade 2015]; 0.2 s-1 for N-alpha-benzoyl-L-arginine ethyl ester (pH 7.6, 37°C, mutant enzyme W373A) [Slade 2015]; 0.25 s-1 for N-alpha-benzoyl-L-arginine ethyl ester (pH 7.6, 37°C, mutant enzyme E352A) [Slade 2015]; 0.35 s-1 for N-alpha-benzoyl-L-arginine ethyl ester (pH 7.6, 37°C, mutant enzyme D166A) [Slade 2015]; 0.51 s-1 for N-alpha-benzoyl-L-arginine ethyl ester (pH 7.6, 37°C, mutant enzyme D389A) [Slade 2015]; 0.6 s-1 for N-alpha-benzoyl-L-arginine ethyl ester (pH 7.6, 37°C, mutant enzyme D370A) [Slade 2015]; 0.8 s-1 for N-alpha-benzoyl-L-arginine ethyl ester (pH 7.6, 37°C, mutant enzyme D123N) [Slade 2015]; 0.8 s-1 for N-alpha-benzoyl-L-arginine ethyl ester (pH 7.6, 37°C, mutant enzyme D125A) [Slade 2015]; 1.53 s-1 for N-alpha-benzoyl-L-arginine ethyl ester (pH 7.6, 37°C, mutant enzyme R347) [Slade 2015]; 1.55 s-1 for N-alpha-benzoyl-L-arginine ethyl ester (pH 7.6, 37°C, mutant enzyme D374A) [Slade 2015]; 1.8 s-1 for N-alpha-benzoyl-L-arginine ethyl ester (pH 7.6, 37°C, mutant enzyme D169A) [Slade 2015]; 1.8 s-1 for N-alpha-benzoyl-L-arginine ethyl ester (pH 7.6, 37°C, mutant enzyme F221A/F222A) [Slade 2015]; 2.65 s-1 for N-alpha-benzoyl-L-arginine ethyl ester (pH 7.6, 37°C, wild-type enzyme) [Slade 2015]; 2.65 s-1 for N-alpha-benzoyl-L-arginine ethyl ester (pH 7.6, 37°C, mutant enzyme D177A) [Slade 2015]
kcat/KM in Homo sapiens: 0.005 mM-1 s-1 for N-alpha-benzoyl-L-arginine ethyl ester (pH 7.6, 37°C, mutant enzyme Q350A) [Slade 2015]; 0.007 mM-1 s-1 for N-alpha-benzoyl-L-arginine ethyl ester (pH 7.6, 37°C, mutant enzyme E412A) [Slade 2015]; 0.007 mM-1 s-1 for N-alpha-benzoyl-L-arginine ethyl ester (pH 7.6, 37°C, mutant enzyme W373A) [Slade 2015]; 0.075 mM-1 s-1 for N-alpha-benzoyl-L-arginine ethyl ester (pH 7.6, 37°C, mutant enzyme E352A) [Slade 2015]; 0.115 mM-1 s-1 for N-alpha-benzoyl-L-arginine ethyl ester (pH 7.6, 37°C, mutant enzyme D370A) [Slade 2015]; 0.195 mM-1 s-1 for N-alpha-benzoyl-L-arginine ethyl ester (pH 7.6, 37°C, mutant enzyme D374A) [Slade 2015]; 0.35 mM-1 s-1 for N-alpha-benzoyl-L-arginine ethyl ester (pH 7.6, 37°C, mutant enzyme R347) [Slade 2015]; 0.845 mM-1 s-1 for N-alpha-benzoyl-L-arginine ethyl ester (pH 7.6, 37°C, mutant enzyme D389A) [Slade 2015]; 1.065 mM-1 s-1 for N-alpha-benzoyl-L-arginine ethyl ester (pH 7.6, 37°C, mutant enzyme D166A) [Slade 2015]; 1.1 mM-1 s-1 for N-alpha-benzoyl-L-arginine ethyl ester (pH 7.6, 37°C, mutant enzyme D177A) [Slade 2015]; 6 mM-1 s-1 for N-alpha-benzoyl-L-arginine ethyl ester (pH 7.6, 37°C, mutant enzyme D125A) [Slade 2015]; 6.8 mM-1 s-1 for N-alpha-benzoyl-L-arginine ethyl ester (pH 7.6, 37°C, mutant enzyme D123N) [Slade 2015]; 7.9 mM-1 s-1 for N-alpha-benzoyl-L-arginine ethyl ester (pH 7.6, 37°C, mutant enzyme D169A) [Slade 2015]; 16.5 mM-1 s-1 for N-alpha-benzoyl-L-arginine ethyl ester (pH 7.6, 37°C, wild-type enzyme) [Slade 2015]; 18 mM-1 s-1 for N-alpha-benzoyl-L-arginine ethyl ester (pH 7.6, 37°C, mutant enzyme F221A/F222A) [Slade 2015]
Specific activity in Homo sapiens: 50 µmol/min/mg (purified rcombinant enzyme) [Kim 2007a]
Function in Homo sapiens: malfunction (ADI modulates the angiogenic activity of endothelial tip cells. By arginine depletion, ADI disturbs actin filament in endothelial tip cells, causing disordered migratory direction and decreased migration ability) [Zhuo 2011]; physiological function (ADI induces excessive synthesis of reactive oxygen species, and activates caspase 8-, but not caspase 9-, dependent apoptosis in endothelial cells) [Zhuo 2011]; malfunction (argininosuccinate synthetase-deficient SCLC cells demonstrate sensitivity to pegylated ADI (ADI-PEG20), which is associated with the induction of autophagy and caspasein-dependent cell death. Arginine deiminase-PEG20 treatment of ASS-negative SCLC xenografts causes significant, dose-dependent inhibition of tumour growth of both small and established tumours) [Kelly 2012]; malfunction (calcium-dependent histone-modifying enzymes whose activity is dysregulated in inflammatory diseases and cancer) [Slade 2015]; metabolism (protein arginine deiminases are calcium-dependent histone-modifying enzymes whose activity is dysregulated in inflammatory diseases and cancer. PAD2 functions as an estrogen receptor (ER) coactivator in breast cancer cells via the citrullination of histone tail arginine residues at ER binding sites) [Slade 2015]
Source tissue in Homo sapiens: leukemia cell (lymphatic) [Ni 2008]; MCF-7 cell [Kim 2007a]; SNUOT-Rb1 cell (retinoblastoma cell line) [Kim 2007a]; Y-79 cell (retinoblastoma cell line) [Kim 2007a]; L3.3 cell [Bowles 2008]; MiaPaCa-2 cell [Bowles 2008]; PANC-1 cell [Bowles 2008]; pancreas [Bowles 2008]; pancreatic cancer cell [Bowles 2008]; HMEC cell [Zhuo 2011]; PAD2 is expressed in most tissues and cell types [Subramanian 2015]
Variants in Homo sapiens: D123N (2.5fold decrease in kcat/Km compared to wild-type value with N-alpha-benzoyl-L-arginine ethyl ester as substrate) [Slade 2015]; D125A (2.75fold decrease in kcat/Km compared to wild-type value with N-alpha-benzoyl-L-arginine ethyl ester as substrate) [Slade 2015]; D166A (85fold decrease in kcat/Km compared to wild-type value with N-alpha-benzoyl-L-arginine ethyl ester as substrate) [Slade 2015]; D169A (2fold decrease in kcat/Km compared to wild-type value with N-alpha-benzoyl-L-arginine ethyl ester as substrate) [Slade 2015]; D177A (15fold decrease in kcat/Km compared to wild-type value with N-alpha-benzoyl-L-arginine ethyl ester as substrate) [Slade 2015]; D370A (220fold decrease in kcat/Km compared to wild-type value with N-alpha-benzoyl-L-arginine ethyl ester as substrate) [Slade 2015]; D374A (145fold decrease in kcat/Km compared to wild-type value with N-alpha-benzoyl-L-arginine ethyl ester as substrate) [Slade 2015]; D389A (20fold decrease in kcat/Km compared to wild-type value with N-alpha-benzoyl-L-arginine ethyl ester as substrate) [Slade 2015]; E352A (1250fold decrease in kcat/Km compared to wild-type value with N-alpha-benzoyl-L-arginine ethyl ester as substrate) [Slade 2015]; E412A (3300fold decrease in kcat/Km compared to wild-type value with N-alpha-benzoyl-L-arginine ethyl ester as substrate) [Slade 2015]; F221A/F222A (1.1fold increase in kcat/Km compared to wild-type value with N-alpha-benzoyl-L-arginine ethyl ester as substrate) [Slade 2015]; Q350A (2350fold decrease in kcat/Km compared to wild-type value with N-alpha-benzoyl-L-arginine ethyl ester as substrate) [Slade 2015]; R347A (fold decrease in kcat/Km compared to wild-type value with N-alpha-benzoyl-L-arginine ethyl ester as substrate) [Slade 2015]; W373A (50fold decrease in kcat/Km compared to wild-type value with N-alpha-benzoyl-L-arginine ethyl ester as substrate) [Slade 2015]
Temperature optimum in Homo sapiens: 37 °C (assay at) [Kim 2007a]
Crystal structure in Homo sapiens: sitting-drop vapor-diffusion technique at 23°C, apoPAD2 crystals with increasing concentrations of calcium (0-10 mM), 16 structures are solved at eight different calcium concentrations to 1.66-1.97 A [Slade 2015]
Cloning in Homo sapiens: expression in Escherichia coli strain BL21(DE3) in inclusion bodies [Kim 2007a]
Application in Homo sapiens: drug development (ADI is a potential anti-tumor drug for the treatment of argine-auxotrophic tumors, e.g. hepatocellular carcinoma and melanoma) [Ni 2008]; human serum albumin is an effective fusion partner for chemically modifying the enzyme resulting in a longer half-life in serum of two weeks, human serum albumin is more suitable than PEG, overview [Ni 2008]; pharmacology (ADI is a potential anti-angiogenic agent and is effective in the treatment of leukemia, ADI in clinical studies, overview) [Ni 2008]; medicine (arginine deiminase conjugated to PEG 20 000 reduces extracellular arginine, has minimal toxicity, decreases tumor burden and improves liver function in patients with chronic hepatitis C virus infection and inoperable hepatocellular carcinoma, overview) [Izzo 2007]; medicine (arginine deprivation by arginine deiminase I can provide a beneficial strategy for the treatment of pancreatic cancer) [Bowles 2008]; medicine (the recombinant enzyme has a potentially therapeutic role in inducible nitric oxide synthase-related neuronal diseases) [Yu 2008]; drug development (the enzyme is a particularly attractive therapeutic target for breast cancer because it is recruited by the estrogen receptor to endoplasmic reticulum target gene promoters where it citrullinates histone H3 at R26, leading to ER-target gene activation) [Slade 2015]
Names used in Homo sapiens: ADI [Ni 2008, Izzo 2007, Kim 2007a]; arginine-degrading enzyme [Izzo 2007]; arginine deiminase [Zhuo 2011, Kelly 2012]; PAD2 [Subramanian 2015]

References:
[Oudjama 2002] Oudjama, Y.; Tricot, C.; Stalon, V.; Wouters, J. Overexpression, purification, crystallization and preliminary X-ray crystallographic analysis of Pseudomonas aeruginosa L-arginine deiminase (2002), Acta Crystallogr. Sect. D, 58, 2150-2152.
[Lu 2004] Lu, X.; Galkin, A.; Herzberg, O.; Dunaway-Mariano, D. Arginine deiminase uses an active-site cysteine in nucleophilic catalysis of L-arginine hydrolysis (2004), J. Am. Chem. Soc., 126, 5374-5375.
[Galkin 2004] Galkin, A.; Kulakova, L.; Sarikaya, E.; Lim, K.; Howard, A.; Herzberg, O. Structural insight into arginine degradation by arginine deiminase, an antibacterial and parasite drug target (2004), J. Biol. Chem., 279, 14001-14008.
[Lu 2006] Lu, X.; Li, L.; Wu, R.; Feng, X.; Li, Z.; Yang, H.; Wang, C.; Guo, H.; Galkin, A.; Herzberg, O.; Mariano, P.S.; Martin, B.M.; Dunaway-Mariano, D. Kinetic analysis of Pseudomonas aeruginosa arginine deiminase mutants and alternate substrates provides insight into structural determinants of function (2006), Biochemistry, 45, 1162-1172.
[Lu 2005] Lu, X.; Li, L.; Feng, X.; Wu, Y.; Dunaway-Mariano, D.; Engen, J.R.; Mariano, P.S. L-Canavanine is a time-controlled mechanism-based inhibitor of Pseudomonas aeruginosa arginine deiminase (2005), J. Am. Chem. Soc., 127, 16412-16413.
[Galkin 2005] Galkin, A.; Lu, X.; Dunaway-Mariano, D.; Herzberg, O. Crystal structures representing the Michaelis complex and the thiouronium reaction intermediate of Pseudomonas aeruginosa arginine deiminase (2005), J. Biol. Chem., 280, 34080-34087.
[Ni 2008] Ni, Y.; Schwaneberg, U.; Sun, Z. Arginine deiminase, a potential anti-tumor drug (2008), Cancer Lett., 261, 1-11.
[Li 2008a] Li, L.; Li, Z.; Chen, D.; Lu, X.; Feng, X.; Wright, E.C.; Solberg, N.O.; Dunaway-Mariano, D.; Mariano, P.S.; Galkin, A.; Kulakova, L.; Herzberg, O.; Green-Church, K.B.; Zhang, L. Inactivation of microbial arginine deiminases by L-canavanine (2008), J. Am. Chem. Soc., 130, 1918-1931.
[Louw 2007] Louw, C.; Gordon, A.; Johnston, N.; Mollatt, C.; Bradley, G.; Whiteley, C.G. Arginine deiminases: therapeutic tools in the etiology and pathogenesis of Alzheimers disease (2007), J. Enzyme Inhib. Med. Chem., 22, 121-126.
[Izzo 2007] Izzo, F.; Montella, M.; Orlando, A.P.; Nasti, G.; Beneduce, G.; Castello, G.; Cremona, F.; Ensor, C.M.; Holtzberg, F.W.; Bomalaski, J.S.; Clark, M.A.; Curley, S.A.; Orlando, R.; Scordino, F.; Korba, B.E. Pegylated arginine deiminase lowers hepatitis C viral titers and inhibits nitric oxide synthesis (2007), J. Gastroenterol. Hepatol., 22, 86-91.
[Kim 2007a] Kim, J.H.; Kim, J.H.; Yu, Y.S.; Kim, D.H.; Min, B.H.; Kim, K.W. Anti-tumor activity of arginine deiminase via arginine deprivation in retinoblastoma (2007), Oncol. Rep., 18, 1373-1377.
[Bowles 2008] Bowles, T.L.; Kim, R.; Galante, J.; Parsons, C.M.; Virudachalam, S.; Kung, H.J.; Bold, R.J. Pancreatic cancer cell lines deficient in argininosuccinate synthetase are sensitive to arginine deprivation by arginine deiminase (2008), Int. J. Cancer, 123, 1950-1955.
[Li 2008b] Li, L.; Li, Z.; Wang, C.; Xu, D.; Mariano, P.S.; Guo, H.; Dunaway-Mariano, D. The electrostatic driving force for nucleophilic catalysis in L-arginine deiminase: a combined experimental and theoretical study (2008), Biochemistry, 47, 4721-4732.
[Yu 2008] Yu, H.H.; Wu, F.L.; Lin, S.E.; Shen, L.J. Recombinant arginine deiminase reduces inducible nitric oxide synthase iNOS-mediated neurotoxicity in a coculture of neurons and microglia (2008), J. Neurosci. Res., 86, 2963-2972.
[Zhuo 2011] Zhuo, W.; Song, X.; Zhou, H.; Luo, Y. Arginine deiminase modulates endothelial tip cells via excessive synthesis of reactive oxygen species (2011), Biochem. Soc. Trans., 39, 1376-1381.
[Kelly 2012] Kelly, M.P.; Jungbluth, A.A.; Wu, B.W.; Bomalaski, J.; Old, L.J.; Ritter, G. Arginine deiminase PEG20 inhibits growth of small cell lung cancers lacking expression of argininosuccinate synthetase (2012), Br. J. Cancer, 106, 324-332.
[Slade 2015] Slade, D.J.; Fang, P.; Dreyton, C.J.; Zhang, Y.; Fuhrmann, J.; Rempel, D.; Bax, B.D.; Coonrod, S.A.; Lewis, H.D.; Guo, M.; Gross, M.L.; Thompson, P.R. Protein arginine deiminase 2 binds calcium in an ordered fashion implications for inhibitor design (2015), ACS Chem. Biol., 10, 1043-1053 .
[Subramanian 2015] Subramanian, V.; Knight, J.S.; Parelkar, S.; Anguish, L.; Coonrod, S.A.; Kaplan, M.J.; Thompson, P.R. Design, synthesis, and biological evaluation of tetrazole analogs of Cl-amidine as protein arginine deiminase inhibitors (2015), J. Med. Chem., 58, 1337-1344 .